Type: complex
Organism: Homo sapiens

Curated causal relations that act on it:
RBR E3 ligase (protein family: PRKN, ARIH2, RNF144A, RNF144B, CUL9, RNF31, RBCK1, RNF19A, RNF216, ANKIB1, RNF14, ARIH1) is a component of [this complex].
  Evidence (PMID 34199813; Homo sapiens): The ubiquitination process is mediated sequentially by three classes of enzymes consisting of a Ub-activating enzyme E1, a Ub-conjugating enzyme E2, and a Ub ligase E3. Ub is first activated by E1 in an adenosine 5′-triphosphate (ATP)-dependent manner to form a thioester-linked E1‒Ub conjugate. The activated Ub is then delivered to an E2 enzyme via a transthiolation reaction. Finally, an E3 enzyme, which can bind both a substrate and an E2‒Ub conjugate, mediates the covalent linkage of Ub to the target protein as a tag.

Ubiquitin (protein family: UBB, UBC, RPS27A, UBA52) is a component of [this complex].
  Evidence (PMID 34199813; Homo sapiens): The ubiquitination process is mediated sequentially by three classes of enzymes consisting of a Ub-activating enzyme E1, a Ub-conjugating enzyme E2, and a Ub ligase E3. Ub is first activated by E1 in an adenosine 5′-triphosphate (ATP)-dependent manner to form a thioester-linked E1‒Ub conjugate. The activated Ub is then delivered to an E2 enzyme via a transthiolation reaction. Finally, an E3 enzyme, which can bind both a substrate and an E2‒Ub conjugate, mediates the covalent linkage of Ub to the target protein as a tag.

Regulated entity: Ub:RBR_E3
Identifier: SIGNOR-C520
Members: RBR E3 ligase, Ubiquitin